Caption: Difference in galactolipid synthesis in plants and cyanobacteria. (Upper) The MGDG synthesis pathway conserved in red algae, green algae, and higher plants. (Lower) The pathway conserved in cyanobacteria and chromatophores of Paulinella chromatophora.
Paper: Oxygenic photosynthesis without galactolipids. Koichiro Awai, et al. Proc Natl Acad Sci U S A. 2014 Sep 16;111(37):13571-13575. PMC4169966, Fig. 1
Pathway figure: Difference in galactolipid synthesis in plants and cyanobacteria
